A KEGG ortholog group

[Diseases]
Trichohepatoneurodevelopmental syndrome (H02698)

[Functional classification]
KEGG Orthology (KO) > Brite Hierarchies > Protein families: genetic information processing > Chaperones and folding catalysts
KEGG Orthology (KO) > Brite Hierarchies > Protein families: genetic information processing > Membrane trafficking
Chaperones and folding catalysts > Other chaperones and cochaperones > Others
Membrane trafficking > Endoplasmic reticulum (ER) - Golgi transport > Others > Multi-pass translocon (MPT) complex

Name of this ortholog: PAT complex subunit CCDC47
KEGG ortholog K24962
Symbol: CCDC47

[Genes in model organisms]
Homo sapiens (human): CCDC47
Mus musculus (house mouse): Ccdc47
Drosophila melanogaster (fruit fly): CG17593
Caenorhabditis elegans (nematode): ccdc-47
Saccharomyces cerevisiae (budding yeast): YNR021W
Arabidopsis thaliana (thale cress): AT4G24330, AT5G49945
Rattus norvegicus (rat): Ccdc47
Danio rerio (zebrafish): ccdc47
Schizosaccharomyces pombe (fission yeast): SPOM_SPBC2G5.01
Oryza sativa japonica (Japanese rice): 4338884

[Cross-references]
TC: 8.A.142.1

[References]
Yamamoto S et al. Contribution of calumin to embryogenesis through participation in the endoplasmic reticulum-associated degradation activity. Dev Biol 393:33-43 (2014) doi:10.1016/j.ydbio.2014.06.024
